One subsystem of Ankrah2021 - Genome scale metabolic model of Drosophila gut microbe Acetobacter tropicalis (BioModels MODEL2002040004), a genome-scale metabolic model of Acetobacter tropicalis: 6 reactions and 8 genes.

reaction | equation | compartment | EC | gene rule | PMID
Phosphoribosylpyrophosphate synthetase | ATP + alpha-D-Ribose 5-phosphate → AMP + H+ + 5-Phospho-alpha-D-ribose 1-diphosphate | cytoplasm | 2.7.6.1 | AtDm6_0180 | -
Glutamine phosphoribosyldiphosphate amidotransferase | L-Glutamine + H2O + 5-Phospho-alpha-D-ribose 1-diphosphate → L-Glutamate + Diphosphate + 5-Phospho-beta-D-ribosylamine | cytoplasm | 2.4.2.14 | AtDm6_2634 | -
PRAGS | ATP + Glycine + 5-Phospho-beta-D-ribosylamine → ADP + N1-(5-Phospho-D-ribosyl)glycinamide + H+ + Phosphate | cytoplasm | 6.3.4.13 | AtDm6_1161 | -
Phosphoribosylglycinamide formyltransferase | 10-Formyltetrahydrofolate + N1-(5-Phospho-D-ribosyl)glycinamide ⇌ N2-Formyl-N1-(5-phospho-D-ribosyl)glycinamide + H+ + 5,6,7,8-Tetrahydrofolate | cytoplasm | 2.1.2.2 | AtDm6_0337 | -
Phosphoribosylformylglycinamidine synthase | ATP + N2-Formyl-N1-(5-phospho-D-ribosyl)glycinamide + L-Glutamine + H2O → ADP + 2-(Formamido)-N1-(5-phospho-D-ribosyl)acetamidine + L-Glutamate + H+ + Phosphate | cytoplasm | 6.3.5.3 | AtDm6_3014 and AtDm6_3012 and AtDm6_3011 | -
Phosphoribosylaminoimidazole synthase | ATP + 2-(Formamido)-N1-(5-phospho-D-ribosyl)acetamidine → ADP + 5-amino-1-(5-phospho-D-ribosyl)imidazole + 2 H+ + Phosphate | cytoplasm | 6.3.3.1 | AtDm6_0338 | -

Subsystem: Purine metabolism (5-Aminoimidazole Ribonucleotide biosynthesis)